Pathway: peptidoglycan biosynthesis
Organism: Yersinia pestis bv. Antiqua (strain Antiqua)

Class: Cell wall biogenesis

Member: D-alanine--D-alanine ligase, gene ddl (YPA_3544), UniProt Q1C216, EC 6.3.2.4
  2 D-alanine + ATP = D-alanyl-D-alanine + ADP + phosphate + H(+) [RHEA:11224]
  Cofactors: Mg(2+), Mn(2+)
  Location: Cytoplasm
  Function: Cell wall formation.
  Evidence for the pathway: by sequence model
Member: Phospho-N-acetylmuramoyl-pentapeptide-transferase, gene mraY (YPA_3549), UniProt Q1C211, EC 2.7.8.13
  UDP-N-acetyl-alpha-D-muramoyl-L-alanyl-gamma-D-glutamyl-meso-2,6-diaminopimeloyl-D-alanyl-D-alanine + di-trans,octa-cis-undecaprenyl phosphate = di-trans,octa-cis-undecaprenyl diphospho-N-acetyl-alpha-D-muramoyl-L-alanyl-D-glutamyl-meso-2,6-diaminopimeloyl-D-alanyl-D-alanine + UMP [RHEA:28386]
  Cofactors: Mg(2+)
  Location: Cell inner membrane; Multi-pass membrane protein
  Function: Catalyzes the initial step of the lipid cycle reactions in the biosynthesis of the cell wall peptidoglycan: transfers peptidoglycan precursor phospho-MurNAc-pentapeptide from UDP-MurNAc-pentapeptide onto the lipid carrier undecaprenyl phosphate, yielding undecaprenyl-pyrophosphoryl-MurNAc-pentapeptide, known as lipid I.
  Evidence for the pathway: by sequence model
Member: Biosynthetic peptidoglycan transglycosylase, gene mtgA (YPA_3750), UniProt Q1C1G0, EC 2.4.99.28
  [GlcNAc-(1->4)-Mur2Ac(oyl-L-Ala-gamma-D-Glu-L-Lys-D-Ala-D-Ala)](n)-di-trans,octa-cis-undecaprenyl diphosphate + beta-D-GlcNAc-(1->4)-Mur2Ac(oyl-L-Ala-gamma-D-Glu-L-Lys-D-Ala-D-Ala)-di-trans,octa-cis-undecaprenyl diphosphate = [GlcNAc-(1->4)-Mur2Ac(oyl-L-Ala-gamma-D-Glu-L-Lys-D-Ala-D-Ala)](n+1)-di-trans,octa-cis-undecaprenyl diphosphate + di-trans,octa-cis-undecaprenyl diphosphate + H(+) [RHEA:23708]
  Location: Cell inner membrane; Single-pass membrane protein
  Function: Peptidoglycan polymerase that catalyzes glycan chain elongation from lipid-linked precursors.
  Evidence for the pathway: by sequence model
Member: UDP-N-acetylglucosamine 1-carboxyvinyltransferase, gene murA (YPA_3734), UniProt Q1C1H6, EC 2.5.1.7
  phosphoenolpyruvate + UDP-N-acetyl-alpha-D-glucosamine = UDP-N-acetyl-3-O-(1-carboxyvinyl)-alpha-D-glucosamine + phosphate [RHEA:18681]
  Location: Cytoplasm
  Evidence for the pathway: by sequence model
Member: UDP-N-acetylmuramate--L-alanine ligase, gene murC (YPA_3545), UniProt Q1C215, EC 6.3.2.8
  UDP-N-acetyl-alpha-D-muramate + L-alanine + ATP = UDP-N-acetyl-alpha-D-muramoyl-L-alanine + ADP + phosphate + H(+) [RHEA:23372]
  Location: Cytoplasm
  Evidence for the pathway: by sequence model
Member: UDP-N-acetylmuramoylalanine--D-glutamate ligase, gene murD (YPA_3548), UniProt Q1C212, EC 6.3.2.9
  UDP-N-acetyl-alpha-D-muramoyl-L-alanine + D-glutamate + ATP = UDP-N-acetyl-alpha-D-muramoyl-L-alanyl-D-glutamate + ADP + phosphate + H(+) [RHEA:16429]
  Location: Cytoplasm
  Function: Cell wall formation. Catalyzes the addition of glutamate to the nucleotide precursor UDP-N-acetylmuramoyl-L-alanine (UMA).
  Evidence for the pathway: by sequence model
Member: UDP-N-acetylglucosamine--N-acetylmuramyl-(pentapeptide) pyrophosphoryl-undecaprenol N-acetylglucosamine transferase, gene murG (YPA_3546), UniProt Q1C214, EC 2.4.1.227
  di-trans,octa-cis-undecaprenyl diphospho-N-acetyl-alpha-D-muramoyl-L-alanyl-D-glutamyl-meso-2,6-diaminopimeloyl-D-alanyl-D-alanine + UDP-N-acetyl-alpha-D-glucosamine = di-trans,octa-cis-undecaprenyl diphospho-[N-acetyl-alpha-D-glucosaminyl-(1->4)]-N-acetyl-alpha-D-muramoyl-L-alanyl-D-glutamyl-meso-2,6-diaminopimeloyl-D-alanyl-D-alanine + UDP + H(+) [RHEA:31227]
  Location: Cell inner membrane; Peripheral membrane protein; Cytoplasmic side
  Function: Cell wall formation. Catalyzes the transfer of a GlcNAc subunit on undecaprenyl-pyrophosphoryl-MurNAc-pentapeptide (lipid intermediate I) to form undecaprenyl-pyrophosphoryl-MurNAc-(pentapeptide)GlcNAc (lipid intermediate II).
  Evidence for the pathway: by sequence model
